ZFIN_ZDB-PUB-180331-4
GO-CAM causal activity model. Organism: Danio rerio.
Gene products: ihha, mab21l2

Activities:
1. activity of mab21l2 [mutant phenotype: PMID 29601828]
   is causally upstream of or within enteric nervous system development [mutant phenotype: PMID 29601828]
2. activity of ihha [mutant phenotype: PMID 29601828]
   is causally upstream of or within enteric nervous system development [mutant phenotype: PMID 29601828]